ETS1 (Homo sapiens): relations recorded in Comparative Toxicogenomics Database
Pathway Commons computed the links between genes from records about chemicals. Many just mean that two genes share a chemical or a treatment in the cited papers.

ETS1 controls expression of GADD45A [PMID 30177839]; IKBKB [PMID 30177839]; MDM2 [PMID 30177839]; MIR126 [PMID 24107596]; MMP1 [PMID 8754832, 16569638].
ETS1 has its expression controlled by DAPK1 [PMID 30177839]; NOG [PMID 27188386]; SOD1 [PMID 27629361]; TGFB1 [PMID 30165855]; TP53 [PMID 15016801, 30177839].
ETS1 has its state changed by AQP7 [PMID 11972053, 30177839]; AQP9 [PMID 11972053, 19341753, 30177839]; AS3MT [PMID 28537708, 30177839]; CTSL [PMID 23968587, 30177839]; GSTO1 [PMID 16930657, 30177839]; PNP [PMID 12928150, 19248796, 30177839]; SLC28A1 [PMID 18945643, 19139132]; SLCO1B1 [PMID 16479312, 30177839].
ETS1 is affected by 17beta-estradiol [PMID 23094148, 25210133, 30165855]; 2-methylcholine [PMID 21179406]; 4,4'-sulfonyldiphenol [PMID 31601247]; 4-hydroxynon-2-enal [PMID 12419474]; 5-aza-2'-deoxycytidine [PMID 19027835]; 5-azacytidine [PMID 18945643]; 5-fluorouracil [PMID 30177839]; 8'-apo-beta,psi-caroten-8'-al [PMID 17034753]; Arsenic [PMID 32525701]; Arsenic Trioxide [PMID 20458559]; Benzo[k]fluoranthene [PMID 21635667]; CGP 52608 [PMID 28238834]; CH-223191 [PMID 28655636]; Copper [PMID 20971185, 24690739, 30911355]; Flavonoids analog [PMID 15465739]; Indeno[1,2,3-cd]pyrene [PMID 21635667]; Lactic Acid [PMID 30851411]; N(alpha)-methyl-L-tryptophan [PMID 31054353]; N-acetyl-L-cysteine [PMID 21635667]; N-methyl-N'-nitro-N-nitrosoguanidine [PMID 12634122]; Resveratrol [PMID 24107596]; SB 203580 [PMID 21635667]; Silver [PMID 28959546]; Zinc deficiency [PMID 18593933]; aflatoxin B1 [PMID 22100608, 27153756].
ETS1 is affected by aflatoxin M1 [PMID 30928695]; all-trans-retinoic acid [PMID 16211290, 33167477]; antimycin A [PMID 33512557]; aripiprazole [PMID 31476115]; aristolochic acid A [PMID 33212167]; arsenite(3-) [PMID 30177839]; belinostat [PMID 26272509, 27188386]; benzo[a]pyrene [PMID 27901495, 30157460, 32234424]; benzophenanthridine [PMID 23117580]; bisphenol A [PMID 29275510, 31601247]; butan-1-ol [PMID 29432896]; cadmium atom [PMID 35301059]; cadmium dichloride [PMID 32512071]; chelator [PMID 30911355]; cisplatin [PMID 27392435]; crocidolite asbestos [PMID 18687144]; cyclosporin A [PMID 20106945, 27989131, 33631201]; deguelin [PMID 33512557]; dioxygen [PMID 20042640]; disulfiram [PMID 24690739]; diuron [PMID 35967413]; dorsomorphin [PMID 27188386]; doxorubicin [PMID 29803840]; ethanol [PMID 29432896]; etoposide [PMID 30177839].
ETS1 is affected by geldanamycin [PMID 26705709]; gold molecular entity [PMID 34973136]; hydrogen peroxide [PMID 21179406, 24107596]; leflunomide [PMID 28988120]; mercury dibromide [PMID 26272509, 27188386]; methyl methanesulfonate [PMID 23649840]; methylmercury chloride [PMID 26272509, 28001369]; mibolerone [PMID 8798622]; nickel atom [PMID 25583101]; ouabain [PMID 28795476]; ozone [PMID 31476115]; panobinostat [PMID 26272509, 27188386]; paracetamol [PMID 29067470]; phenylmercury acetate [PMID 26272509, 27188386]; polyphenol [PMID 15465739]; silicon dioxide [PMID 23806026, 25895662]; sodium arsenite [PMID 12760830]; streptozocin; sulindac [PMID 11906190]; tebufenpyrad [PMID 33512557]; tert-butyl hydroperoxide [PMID 12419474]; tetraphene [PMID 21635667]; thifluzamide [PMID 33512557]; trichostatin A [PMID 24935251, 26272509, 27188386]; valproic acid [PMID 19101580, 23179753, 24383497, 24935251, 25979313, 26272509 and 3 more].
ETS1 is affected by vorinostat [PMID 26272509, 27188386]; zoledronic acid [PMID 24714768].
ETS1 is in a complex with IKBKB; KIR2DL2; KIR2DL4; RORA; TP53.